Relations of Homo sapiens FAIM2 in Comparative Toxicogenomics Database, through Pathway Commons

FAIM2 is affected by 17beta-estradiol [PMID 23373633, 32622090]; 4,4'-sulfonyldiphenol [PMID 27685785]; Arsenic [PMID 31135185]; Lactic Acid [PMID 30851411]; N(alpha)-methyl-L-tryptophan [PMID 31054353]; N-methyl-4-phenylpyridinium [PMID 24810058, 28801915]; Resveratrol [PMID 23557933]; acrylamide [PMID 32763439]; afimoxifene [PMID 23373633]; aflatoxin B1 [PMID 30157460]; beauvericin [PMID 29203277]; benzo[a]pyrene [PMID 27901495, 30157460]; beta-carotene [PMID 17034753]; ethylparaben [PMID 37690743]; ozone [PMID 23033980]; perfluorooctanoic acid [PMID 23146750]; rofecoxib [PMID 17070997]; tunicamycin [PMID 22378314]; valproic acid [PMID 29154799].